Glycan: Paragloboside
KEGG glycan G00050
Also called: Lactoneotetraosylceramide; Lacto-N-neotetraosylceramide; Neolactotetraosylceramide; LA1; nLcCer; nLc4Cer; (Gal)2 (Glc)1 (GlcNAc)1 (Cer)1

## Properties
* Mass: 689.6 (Cer)
* Composition: (Gal)2 (Glc)1 (GlcNAc)1 (Cer)1

## Pathways
* Glycosphingolipid biosynthesis - lacto and neolacto series (map00601)
* Metabolic pathways (map01100)

## Modules
* Glycosphingolipid biosynthesis, neolacto-series, LacCer => nLc4Cer (M00071)

## Networks
* Blood group carbohydrate antigen biosynthesis (nt06035)

## Classification
* Lipids > SP  Sphingolipids > SP05 Neutral glycosphingolipids > SP0505 Galbeta1-4GlcNAcbeta1-3Galbeta1-4Glc- (Neolacto series)
* Glycan epitopes [br08111.html]
* Cancer-associated carbohydrates [br08441.html] > Glycosphingolipid

## Comment
* Same as: C04922

## Cross-references
* CCSD:
* GlyTouCan: G58896AZ
* LIPIDMAPS: LMSP0505AA00
* JCGGDB: JCGG-STR026439
* GlycoEpitope: EP0068 EP0075 EP0140 EP0350

## References
* Holmes EH et al. Synthesis of type 1 and 2 lacto series glycolipid antigens in human colonic adenocarcinoma and derived cell lines is due to activation of a normally unexpressed beta 1----3N-acetylglucosaminyltransferase. J Biol Chem 262:15649-58 (1987) PMID:2960671
